MNXR185453: reaction in the MetaNetX namespace

Reaction: epoxypheophorbide a (MNXM1363681) + 2 Oxidized-ferredoxins (MNXM588581) + H2O (WATER) = Pheophorbide a (MNXM1364549) + 2 H(+) (MNXM1) + 2 Reduced-ferredoxins (MNXM681091) + O2 (MNXM735438)
Mass and charge balanced.
Compounds:
- epoxypheophorbide a (MNXM1363681; seedM:cpd33265), C35H35N4O6, charge -1, SMILES CC=C1C(C)=C2C=C3N=C(C4=C(C(=O)OC)C(=O)C5=C4NC(=C5C)C=C4N=C(C(C)=C4CC)C4OC14N2)[C@@H](CCC(=O)[O-])[C@@H]3C
- Oxidized-ferredoxins (MNXM588581; seedM:cpd27757), Fe2S2*8, charge 6, SMILES [*][*][Fe+3]1([*][*])S[Fe+3]([*][*])([*][*])S1
- H2O (WATER; mnx:WATER), H2O, charge 0, SMILES [H]O[H]
- Pheophorbide a (MNXM1364549; seedM:cpd18004), C35H35N4O5, charge -1, SMILES CC=C1C(C)=C2/C=C3\N=C(C4=C(C(=O)OC)C(=O)C5=C4NC(=C5C)/C=C4\N=C(/C=C/1N2)C(C)=C4CC)[C@@H](CCC(=O)[O-])[C@@H]3C
- H(+) (MNXM1; mnx:PROTON), H, charge 1, SMILES [H+]
- Reduced-ferredoxins (MNXM681091; seedM:cpd28082), Fe2S2*8, charge 5, SMILES [*][*][Fe+2]1([*][*])S[Fe+3]([*][*])([*][*])S1
- O2 (MNXM735438; chebi:15379), O2, charge 0, SMILES O=O

The same reaction in each source database:
- ModelSEED rxn43954: O2 + 3 H+ + Pheophorbide a + 2 Reduced-ferredoxins = H2O + 2 Oxidized-ferredoxins + epoxypheophorbide a
